IKK alpha
Mus musculus, Phospho.ELM

Substrates and sites (1):
- Rela (Rela proto-oncogene, NFKB subunit): S534 NGLSGDEDFSSIADMDFSALL; PMID 15858576, 16135789
